Ro 31-7549
Rattus norvegicus, Comparative Toxicogenomics Database, MeSH C064755

Effects on cell and tissue processes:
- Ro 31-7549 inhibits the reaction [dinitrophenyl-bovine serum albumin results in increased positive regulation of basophil degranulation], in Basophils, Cell Line, Tumor (PMID 9590266)
- Ro 31-7549 inhibits the reaction [[p-Methoxy-N-methylphenethylamine co-treated with Quercetin] results in increased positive regulation of basophil degranulation], in Basophils, Cell Line, Tumor (PMID 9590266)
